UDP-alpha-D-glucose:anthocyanidin-3-O-beta-D-sambubioside 5-O-glucosyltransferase
KEGG reaction R10265

[Equation]
UDP-glucose + Anthocyanidin 3-O-beta-D-sambubioside <=> UDP + Anthocyanidin 5-O-beta-D-glucoside 3-O-beta-D-sambubioside

[Compounds]
UDP (C00015, C9H14N2O12P2)
UDP-glucose (C00029, C15H24N2O17P2)
Anthocyanidin 3-O-beta-D-sambubioside (C20467, C26H27O14R2)
Anthocyanidin 5-O-beta-D-glucoside 3-O-beta-D-sambubioside (C20474, C32H37O19R2)

[Substrate-product pairs]
UDP / UDP-glucose (RC00005)
Anthocyanidin 3-O-beta-D-sambubioside / Anthocyanidin 5-O-beta-D-glucoside 3-O-beta-D-sambubioside (RC00171)

[Enzymes]
anthocyanin 3-O-sambubioside 5-O-glucosyltransferase (EC 2.4.1.295)

[Cross-references]
RHEA: 35418
